nadBCA
Bacillus subtilis 168, DBTBS 4.1

Genes
Genes Synonyms Direction Genome position Function COG ID
nadB
- 2847871..2849466 COG0029H
nadC yrxB - 2847048..2847917 COG0157H
nadA
- 2845955..2847061 COG0379H

Operon evidence: insertional plasmid
Reference: Sun D & Setlow P (1993), Rossolillo P, et al. (2005)
Comments: Experimental evidence showed that nadB and nadC are in the same operon; no experimental evidence for nadA

Promoters

Binding factor Regulation Location Absolute position Binding seq.(cis-element) Experimental evidence
SigA Promoter -47:+16 2849482..2849544 ATAAAAAACTCTTGAGTTTATTTTATCCTTGTGTAAATATAGGTGTCAAGACAGGTGTAAACA Sun D & Setlow P (1993): PE
YrxA Negative -74:+34 2849464..2849571 CATCCGGTCTTCCTCCATCCGTTCTCCATAAAAAACTCTTGAGTTTATTTTATCCTTGTGTAAATATAGGTGTCAAGACAGGTGTAAACAACAGGAGGATGGCATATG Sun D & Setlow P (1993): HM
Rossolillo P, et al. (2005): GS RT-PCR

Terminator

Terminator sequence Absolute position Position from stop codon Free energy [kcal/mol] Downstream of
TGAATCGAATGCTTTCGATCACGTAGATCAGAAATATTTTCCCTTCCTTTA
            >>>>>>>>     <<<<<<<<<
2845947..2845968
-13..8
-8.2
nadA
